Piboserod hydrochloride (USAN)
KEGG drug D05471

[Properties]
  Formula: C22H31N3O2. HCl
  Exact mass: 405.2183
  Mol weight: 405.9614

[Efficacy]
  Treatment of irritable bowel syndrome [selective 5HT4 receptor antagonist]

[Targets]
  5-HT4-receptor antagonist

[Pathways of the targets]
  Calcium signaling pathway (hsa04020)
  Neuroactive ligand-receptor interaction (hsa04080)

[Classification]
  Target-based classification of drugs > G Protein-coupled receptors > Rhodopsin family > Serotonin > 5-HT4-receptor > Piboserod

[Cross-references]
  CAS:
  178273-87-5
  PubChem:
  LigandBox:
  NIKKAJI:
